RHEA:34671: 3-methyl-1,2-didehydro-2,3-dihydrobotryococcene + S-adenosyl-L-methionine = 3,20-dimethyl-1,2,21,22-tetradehydro-2,3,20,21-tetrahydrobotryococcene + S-adenosyl-L-homocysteine + H(+)

Left side:
- 3-methyl-1,2-didehydro-2,3-dihydrobotryococcene: CHEBI:70863; formula C31H52, charge 0; SMILES C=C[C@@](C)(/C=C/[C@H](C)CC/C=C(\C)CCC=C(C)C)CC/C=C(\C)CCC(C)C(=C)C
- S-adenosyl-L-methionine [S-adenosyl-L-methionine zwitterion]: CHEBI:59789; formula C15H23N6O5S, charge 1; SMILES C[S+](CC[C@H]([NH3+])C(=O)[O-])C[C@H]1O[C@@H](n2cnc3c(N)ncnc32)[C@H](O)[C@@H]1O
Right side:
- 3,20-dimethyl-1,2,21,22-tetradehydro-2,3,20,21-tetrahydrobotryococcene: CHEBI:70865; formula C32H54, charge 0; SMILES C=C[C@@](C)(/C=C/[C@H](C)CC/C=C(\C)CCC(C)C(=C)C)CC/C=C(\C)CCC(C)C(=C)C
- S-adenosyl-L-homocysteine [S-adenosyl-L-homocysteine zwitterion]: CHEBI:57856; formula C14H20N6O5S, charge 0; SMILES Nc1ncnc2c1ncn2[C@@H]1O[C@H](CSCC[C@H]([NH3+])C(=O)[O-])[C@@H](O)[C@H]1O
- H(+) [hydron]: CHEBI:15378; formula H, charge 1; SMILES [H+]
Reaction SMILES (left to right): C=C[C@@](C)(/C=C/[C@H](C)CC/C=C(\C)CCC=C(C)C)CC/C=C(\C)CCC(C)C(=C)C.C[S+](CC[C@H]([NH3+])C(=O)[O-])C[C@H]1O[C@@H](N2C=NC3=C2N=CN=C3N)[C@H](O)[C@@H]1O>>C=C[C@@](C)(/C=C/[C@H](C)CC/C=C(\C)CCC(C)C(=C)C)CC/C=C(\C)CCC(C)C(=C)C.NC1=NC=NC2=C1N=CN2[C@@H]1O[C@H](CSCC[C@H]([NH3+])C(=O)[O-])[C@@H](O)[C@H]1O.[H+]
Status: approved, chemically balanced.
Cross-references: MetaCyc RXN-14259; KEGG R10196
Comment: RHEA:34671 part of RHEA:34655

Literature: PMID:22241476
